Possible Homo sapiens genes, matched automatically to the figure's text: GNAQ, GNA11, PTEN, NRAS, BRAF, MTOR, MITF, CDK6, CDK4, BAD, BID, BAX, MDM2

Caption: There is a lot of cross-talk between these pathways and their downstream effectors, which we have classified into 8 pathways for simplicity to account for differences in treatment modalities (e.g. signaling through NRAS could affect both MAPK and AKT/PI3K pathways). The additional 6 pathways are: c-KIT (pink), CDK (blue), GNAQ/GNA11 (brown), MITF (orange), NRAS (yellow), and P53/BCL (purple). The complex relationship among BRAF, ARF/INK4A (via dashed line), p16, and p14ARF connotes an alternative splicing relationship.
Paper: A Melanoma Molecular Disease Model. Smruti J. Vidwans, et al. PLoS One. 2011;6(3):e18257. PMC3068163, Figure 1
Pathway figure: Melanoma Molecular Disease Model
